Candidate Homo sapiens genes, from OCR of the figure and alias matching: MST1, SAV1, NF2, OSM, MOB1A, MOB1B, YAP1, FOXO3, OPA1, MX1, CTNNB1

Caption: The Hippo pathway in cardiac disease. (a) In myocardial infarction, the Hippo pathway is upregulated. Overexpression of MST1 activates mitochondrial fragmentation via JNK-DRP1, enhancing cardiomyocyte apoptosis and cardiac fibrosis. In contrast, its deletion activates mitophagy via MAPK/ERK-CREB. Green arrow dashed lines indicate cardioprotective treatments to turn off the Hippo pathway. (b) The activation of upstream kinases leads to the downregulation of mitochondrial genes and the upregulation of cardiomyocyte apoptosis, ultimately leading to lethal Dilated CM. Arrhythmogenic CM is characterized by adipogenesis activation, which is secondary to overexpression of NF2 and upregulation of upstream kinases. (c) Heart failure exhibits overexpression of RASSF1A, enhancing phosphorylation of MST1 and consequently YAP1 cytosolic retention. Upregulation of the Akt/FOXO3 pathway inhibits MST1 activation; thus, YAP1 translocates into the nucleus, leading to cardiac hypertrophy. Additionally, nuclear YAP2 induces cell proliferation and hypertrophy via Akt1 signaling. MST2 overexpression also induces cardiac hypertrophy via the Raf1-ERK1/2 pathway but not through Hippo signaling. SAV1 deletion shows a positive feedback cycle of YAP1/TEAD-OSM, which exacerbates cardiac injury after PO.
Paper: Some Insights into the Regulation of Cardiac Physiology and Pathology by the Hippo Pathway. Daniela Ramaccini, et al. Biomedicines. 2022 Mar;10(3):726. PMC8945338, F3
Pathway figure: Some Insights into the Regulation of Cardiac Physiology and Pathology by the Hippo Pathway
